Thioredoxin System of Mammalian Cells and Its Modulators
The Thioredoxin System of Mammalian Cells and Its Modulators. Aseel Ali Hasan, et al. Biomedicines. 2022 Jul;10(7):1757. PMC9313168, F1

Translocation of Trx-1 and Nrf2 from the cytoplasm to the nucleus after exposure to oxidative stress. Trx1 nuclear translocation activates the transcription factor Nrf2. The activity of Trx-1 is inhibited by Txnip. Nrf2 can regulate the transcription of different target gene groups, including redox homeostasis (NQO1, HO1, GCLC, GCLM, GSR1, GPX2, PRDX1, PRDX6, SLC7A11, TXN, TXNRD1, TXNIP, and SRX1), pentose phosphate pathway (PPP) metabolism, NADPH synthesis (G6PDH, ME1, PGD, and IDH1), detoxification (AKR1B3, GSTA1, GSTA2, GSTA3, GSTM1, GSTM2, GSTM3, GSTM4, GSTP1, PGD, PTGR1, MRP4, and MRP5), and protein turnover (PSMA1, PSMB5, and SQSTM1) genes.

Automatic matches of the figure's words to Homo sapiens gene names (unchecked): GABPA, NFE2L2, KMT2A, TXN, TXNIP, DECR1
